MNXR144115: reaction in the MetaNetX namespace

Reaction: unknown isoflavone (MNXM727229) = dalnigrein 7-O-beta-D-apiofuranosyl-(1-6)-beta-D-glucopyranoside (MNXM8516)
Not balanced or not checked.
Compounds:
- unknown isoflavone (MNXM727229; metacycM:CPD-9715)
- dalnigrein 7-O-beta-D-apiofuranosyl-(1-6)-beta-D-glucopyranoside (MNXM8516; metacycM:CPD-9695), C30H36O16, charge 0, SMILES COC1=CC(OC)=C(C2=COC3=C(C=C(OC)C(O[C@@H]4O[C@@H](CO[C@@H]5OC[C@](O)(CO)[C@H]5O)[C@@H](O)[C@H](O)[C@H]4O)=C3)C2=O)C=C1OC

The same reaction in each source database:
- MetaCyc RXN-9166: unknown isoflavone => dalnigrein 7-O-beta-D-apiofuranosyl-(1-6)-beta-D-glucopyranoside
